Reaction: H2O + Glutathionylspermidine <-> Reduced glutathione + Spermidine (SABIO-RK)

Trypanosoma brucei: glutathionylspermidine amidase (EC 3.5.1.78), tryS (Q8IEX1). Source: Dissecting the catalytic mechanism of Trypanosoma brucei trypanothione synthetase by kinetic analysis and computational modeling (PMID 23814051).
  H2O + Glutathionylspermidine => Spermidine + Reduced glutathione; rate law Michaelis-Menten; recombinant; pH 7, 37 °C; Km(Glutathionylspermidine) 0.0056 ± 0.0016 M, concentration(unknown compound) 1.2e-06 M, kcat/Km(Glutathionylspermidine) 910 M^-1 s^-1, kcat 5.1 ± 0.7 s^-1, concentration(Glutathionylspermidine) 0.0001 to 0.007 M